EC 2.4.1.197: high-mannose-oligosaccharide beta-1,4-N-acetylglucosaminyltransferase (BRENDA)
Reaction: Transfers an N-acetyl-D-glucosamine residue from UDP-N-acetyl-D-glucosamine to the 4-position of a mannose linked alpha-(1->6) to the core mannose of high-mannose oligosaccharides produced by Dictyostelium discoideum
Class: Transferases > Glycosyltransferases > Hexosyltransferases
Synonyms: acetylglucosamine-oligosaccharide acetylglucosaminyltransferase, acetylglucosaminyltransferase, uridine diphosphoacetylglucosamine-oligosaccharide, UDP-GlcNAc:oligosaccharide beta-N-acetylglucosaminyltransferase

Protein:
- Dictyostelium discoideum [Sharkey 1989, Capasso 1996]

Substrates and products:
- UDP-N-acetyl-D-glucosamine + (O-mannopyranosyl-alpha-1,3)-mannopyranosyl-beta-1,4-N-acetyl-glucosamine -> UDP + O-mannopyranosyl-alpha-1,3-[N-acetyl-glucosamine-beta-1,4]-mannopyranosyl-beta-1,4-N-acetyl-D-glucosamine (i.e. Man2GlcNAc, very low activity); Dictyostelium discoideum [Sharkey 1989]
- UDP-N-acetyl-D-glucosamine + methyl O-alpha-mannopyranosyl-1,6-[O-alpha-D-mannopyranosyl-1,3]-alpha-D-mannopyranoside -> UDP + methyl O-alpha-mannopyranosyl-1,6-[O-alpha-D-mannopyranosyl-1,3]-alpha-D-mannopyranosyl-1,4-N-acetyl-D-glucosamine; Dictyostelium discoideum [Capasso 1996]
- UDP-N-acetyl-D-glucosamine + methyl O-alpha-mannopyranosyl-1,6-[O-alpha-D-mannopyranosyl-1,3]-alpha-D-mannopyranoside -> UDP + methyl O-alpha-mannopyranosyl-1,6-[O-alpha-D-mannopyranosyl-1,3]-alpha-D-mannopyranosyl-1,4-N-acetyl-D-glucosamine (trivial name Man3Me); Dictyostelium discoideum [Sharkey 1989]
- UDP-N-acetyl-D-glucosamine + O-mannopyranosyl-alpha-1,2-O-mannopyranosyl-alpha-1,2-O-mannopyranosyl-alpha-1,3-[O-mannopyranosyl-alpha-1,2-O-mannopyranosyl-alpha-1,3-(O-mannopyranosyl-alpha-1,2-O-mannopyranosyl-alpha-1,6)-O-mannopyranosyl-alpha-1,6]-O-mannopyranosyl-beta-1,4-N-acetylglucosamine -> UDP + O-mannopyranosyl-alpha-1,2-O-mannopyranosyl-alpha-1,2-O-mannopyranosyl-alpha-1,3-[O-mannopyranosyl-alpha-1,2-O-mannopyranosyl-alpha-1,3-(O-mannopyranosyl-alpha-1,2-O-mannopyranosyl-alpha-1,6)-(N-acetyl-D-glucosamine-beta-1,4)-O-mannopyranosyl-alpha-1,6]-O-mannopyranosyl-beta-1,4-N-acetyl-D-glucosamine (i.e. Man9GlcNAc oligosaccharide, enzyme catalyzes the transfer of N-acetyl-glucosamine to both alpha- and beta linked mannoses; product: i.e. Man9GlcNAc oligosaccharide with an additional N-acetyl-D-glucosamine residue attached beta-1,4 to the mannose linked alpha-1,6 to the core mannose in an intersecting position); Dictyostelium discoideum [Sharkey 1989]
- UDP-N-acetyl-D-glucosamine + O-mannopyranosyl-alpha-1,3-[O-mannopyranosyl-alpha-1,3-(O-mannopyranosyl-alpha-1,6)-O-mannopyranosyl-alpha-1,6]-O-mannopyranosyl-beta-1,4-N-acetyl-D-glucosamine -> UDP + O-mannopyranosyl-alpha-1,3-O-mannopyranosyl-alpha-1,3-(O-mannopyranosyl-alpha-1,6)-[N-acetylglucosamine-beta-1,4-O-mannopyranosyl-alpha-1,6]-O-mannopyranosyl-beta-1,4-N-acetyl-D-glucosamine (i.e. Man5GlcNAc oligosaccharide, 20% of activity compared to Man9GlcNAc; product: i.e. Man5GlcNAc oligosaccharide with an additional N-acetyl-D-glucosamine residue in an intersected and/or bisected position, so that either the core beta-mannose or the branching alpha-mannose residue accepts the transferred N-acetyl-D-glucosamine residue); Dictyostelium discoideum [Sharkey 1989]
- UDP-N-acetyl-D-glucosamine + O-mannopyranosyl-alpha-1,3-mannopyranosyl-alpha-methyl -> ? (i.e. Man2Me); Dictyostelium discoideum [Sharkey 1989]
- UDP-N-acetyl-D-glucosamine + O-mannopyranosyl-alpha-1,3[O-mannopyranosyl-alpha-1,6]-O-mannopyranosyl-beta-1,4-N-acetylglucosamine -> UDP + O-mannopyranosyl-alpha-1,3[O-mannopyranosyl-alpha-1,6-(N-acetyl-D-glucosamine beta-1,4)]-O-mannopyranosyl-beta-1,4-N-acetylglucosamine (i.e. Man3GlcNAc); Dictyostelium discoideum [Sharkey 1989]

Metals and ions:
- neither Mg2+ nor Ca2+ can substitute for Mn2+; Dictyostelium discoideum [Capasso 1996]
- Mn2+ (stimulation); Dictyostelium discoideum [Sharkey 1989]

Inhibitors (-):
- dithiothreitol (strong inhibition in the presence of Mg2+ and Mn2+); Dictyostelium discoideum [Sharkey 1989]
- EDTA (strong); Dictyostelium discoideum [Sharkey 1989]
- EGTA (strong); Dictyostelium discoideum [Sharkey 1989]
- Mg2+ (strong); Dictyostelium discoideum [Sharkey 1989]

KM:
- 0.3-0.43 mM for O-mannopyranosyl-alpha-1,3-[O-mannopyranosyl-alpha-1,3-(O-mannopyranosyl-alpha-1,6)-O-mannopyranosyl-alpha-1,6]-O-mannopyranosyl-beta-1,4-N-acetyl-D-glucosamine (i.e. Man5GlcNAc, depending whether N-acetyl-D-glucosamine residue is intersected or bisected); Dictyostelium discoideum [Sharkey 1989]
- 0.65 mM for O-mannopyranosyl-alpha-1,2-O-mannopyranosyl-alpha-1,2-O-mannopyranosyl-alpha-1,3-[O-mannopyranosyl-alpha-1,2-O-mannopyranosyl-alpha-1,3-(O-mannopyranosyl-alpha-1,2-O-mannopyranosyl-alpha-1,6)-O-mannopyranosyl-alpha-1,6]-O-mannopyranosyl-beta-1,4-N-acetylglucosamine (i.e. Man9GlcNAc, intersected product); Dictyostelium discoideum [Sharkey 1989]
- 1.2 mM for UDP-N-acetyl-D-glucosamine (cosubstrate Man9GlcNAc); Dictyostelium discoideum [Sharkey 1989]
- 1.42 mM for methyl O-alpha-mannopyranosyl-1,6-[O-alpha-D-mannopyranosyl-1,3]-alpha-D-mannopyranoside (intersected product); Dictyostelium discoideum [Sharkey 1989]
- 18.52 mM for O-mannopyranosyl-alpha-1,3-mannopyranosyl-alpha-methyl (intersected product); Dictyostelium discoideum [Sharkey 1989]
- 19.48 mM for O-mannopyranosyl-alpha-1,3-mannopyranosyl-beta-1,4-N-acetyl-glucosamine (bisected product); Dictyostelium discoideum [Sharkey 1989]
- 2.54 mM for O-mannopyranosyl-alpha-1,3[O-mannopyranosyl-alpha-1,6]-O-mannopyranosyl-beta-1,4-N-acetylglucosamine (bisected product); Dictyostelium discoideum [Sharkey 1989]

Specific activity:
- 0.0000077 µmol/min/mg (Man5GlcNAc, intersected); Dictyostelium discoideum [Sharkey 1989]
- 0.0000129 µmol/min/mg (Man9GlcNAc, intersected); Dictyostelium discoideum [Sharkey 1989]
- 0.0000133 µmol/min/mg (Man5GlcNAc, bisected); Dictyostelium discoideum [Sharkey 1989]

Localisation:
- Golgi membrane (integral membrane protein, at least the catalytic center is on the luminal site of the vesicles); Dictyostelium discoideum [Capasso 1996]
- membrane; Dictyostelium discoideum [Capasso 1996]
- membrane (membrane-associated); Dictyostelium discoideum [Sharkey 1989]

pH optimum:
- 6-6.9; Dictyostelium discoideum [Sharkey 1989]

pH range:
- 5.5-7.2 (20% of maximal activity at pH 5.5, 70% of maximal activity at pH 7.2); Dictyostelium discoideum [Sharkey 1989]

Temperature optimum:
- 37 °C; Dictyostelium discoideum [Capasso 1996]
- 37 °C (assay at); Dictyostelium discoideum [Sharkey 1989]

Thermal stability:
- 45 °C (75% decrease of activity after 2 min); Dictyostelium discoideum [Sharkey 1989]

Purification:
- strain M4, partial; Dictyostelium discoideum [Sharkey 1989]

References:
[Sharkey 1989] Sharkey, D.J.; Kornfeld, R. Identification of an N-acetylglucosaminyltransferase in Dictyostelium discoideum that transfers an intersecting N-acetylglucosamine residue to high mannose oligosaccharides (1989), J. Biol. Chem., 264, 10411-10419.
[Capasso 1996] Capasso, J.M.; Capasso, A.; Kaplan, A. Subcellular distribution of intersecting beta-N-acetylglucosaminyltransferase in Dictyostelium discoideum. A likely marker for the Golgi apparatus (1996), Biochim. Biophys. Acta, 1281, 15-22.